Chloroformate Derivatization for Tracing the Fate of Amino Acids in Cells and Tissues by Multiple Stable Isotope Resolved Metabolomics (mSIRM)
Chloroformate Derivatization for Tracing the Fate of Amino Acids in Cells and Tissues by Multiple Stable Isotope Resolved Metabolomics (mSIRM). Ye Yang, et al. Anal Chim Acta. ;976:63-73. PMC5638134, F6

Selected Ser and Gly exchange reactions are depicted for the cytoplasmic and mitochondrial compartments to illustrate the production of different 2H isotopologues of Gly and Ser in and . For example, the serine hydroxymethyl transferase (SHMT) reaction was shown for the cytoplasm (SHMT1) but omitted for the mitochondria (SHMT2) [, ]. Blue text blocks depict the de novo synthesis carbon pathway from 13C6-glucose while green and beige text blocks respectively depict the hydrogen exchange pathway of Gly and Ser via 1-carbon metabolism catalyzed by SHMT1, glycine decarboxylase complex (GLDC), and methylenetetrahydrofolate dehydrogenase (MTHFD). PHGDH: phosphoglycerate dehydrogenase; PSAT1: phosphoserine amino transferase 1; MTHFD2: mitochondrial NAD+-dependent methylene tetrahydrofolate dehydrogenase/methylene tetrahydrofolate cyclohydrolase; MTHFD2L: mitochondrial NADP+-dependent methylene tetrahydrofolate dehydrogenase.

Text mining of the figure suggests these Homo sapiens genes: PHGDH, PSAT1, SHMT1, GLDC, MTHFD2
